CHMP2B (Homo sapiens): relations recorded in Comparative Toxicogenomics Database
This database curates links between chemicals and genes. Its gene-to-gene pairs are inferred by rule, often only because both genes are linked to the same chemical, so the cited papers may not show a direct effect.

CHMP2B has its expression controlled by ESR1 [PMID 20884965].
CHMP2B is affected by CGP 52608 [PMID 28238834]; Lactic Acid [PMID 30851411]; N(alpha)-methyl-L-tryptophan [PMID 31054353]; aflatoxin B1 [PMID 27153756]; all-trans-retinoic acid [PMID 33167477]; aristolochic acid A [PMID 33212167]; bisphenol A [PMID 31601247]; caffeine [PMID 35688186]; carbamazepine [PMID 25979313]; cisplatin [PMID 27392435]; cobalt dichloride [PMID 19376846]; copper(II) sulfate [PMID 19549813]; dicrotophos [PMID 28302478]; fulvestrant [PMID 31601247]; genistein [PMID 20884965]; glycidyl methacrylate [PMID 36641056]; ozone [PMID 35430440]; perfluorooctanoic acid [PMID 36326898]; phenobarbital [PMID 19159669]; temozolomide [PMID 31758290]; testosterone [PMID 33359661].
CHMP2B is in a complex with RORA.